Pathway figure: MicroRNA network that is involved in regulating myogenesis
Paper: The role of microRNAs in skeletal muscle health and disease. Tyler J. Kirby, et al. Front Biosci (Landmark Ed). ;20:37-77. PMC4853752, F1
Possible Homo sapiens genes, matched automatically to the figure's text: MTOR, YY1, SMAD2, SMAD3, SMAD1, SMAD4, RYBP, CCND1, DEK, PAX7, EZH2, HDAC4, MYF5, SRF, SP1, FGFR1

Caption: The microRNA network that is involved in regulating myogenesis. Major myogenic regulatory factors (MFRs) and muscle-enriched miRNAs are indicated by a box. Signaling pathways that promote myogenesis (either proliferation or differentiation) are denoted by green text. Signaling pathways that inhibit myogenesis are denoted by red text. Green arrows (←) indicate direct upregulation of a gene or miRNA. Blunt red arrows (┴) indicate direct down-regulation of a gene or miRNA. Black arrows indicate general stimulation of a biological process or pathway.
